MetaCyc pathway: adenosylcobalamin biosynthesis I (anaerobic)

48 reactions in ModelSEED biochemistry, ordered through shared intermediates.

1. rxn00029 | 5-aminolevulinate hydro-lyase (adding 5-aminolevulinate and cyclizing; porphobilinogen-forming) | 2 5-Aminolevulinate => 2 H2O + H+ + Porphobilinogen | EC 4.2.1.24
2. rxn00060 | porphobilinogen:(4-[2-carboxyethyl]-3-[carboxymethyl]pyrrol-2-yl)methyltransferase (hydrolysing) | H2O + 4 Porphobilinogen => 4 NH3 + Hydroxymethylbilane | EC 2.5.1.61, 4.3.1.8
3. rxn02264 | Hydroxymethylbilane hydro-lyase(cyclizing) | Hydroxymethylbilane <=> H2O + UroporphyrinogenIII | EC 4.2.1.75
4. rxn05005 | S-adenosyl-L-methionine:uroporphyrinogen-III C-methyltransferase | S-Adenosyl-L-methionine + UroporphyrinogenIII <=> S-Adenosyl-homocysteine + H+ + Precorrin 1 | EC 2.1.1.107
5. rxn05006 | S-adenosyl-L-methionine:precorrin-1 C-methyltransferase | S-Adenosyl-L-methionine + Precorrin 1 <=> S-Adenosyl-homocysteine + Precorrin 2 | EC 2.1.1.107
6. rxn02774 | S-Adenosyl-L-methionine:uroporphyrin-III C-methyltransferase | NAD + Precorrin 2 <=> NADH + 2 H+ + Sirohydrochlorin | EC 1.3.1.76
7. rxn04045 | sirohydrochlorin cobalt-lyase | Co2+ + Sirohydrochlorin <=> 2 H+ + Cobalt-precorrin 2 | EC 4.99.1.3
8. rxn14270 | S-adenosyl-L-methionine:cobalt-factor-II C20-methyltransferase | S-Adenosyl-L-methionine + Cobalt-precorrin 2 <=> S-Adenosyl-homocysteine + H+ + Cobalt-factor III | EC 2.1.1.151
9. rxn48543 | unnamed reaction | Cobalt-factor III + Donor-H2 <=> Cobalt-precorrin 3 + Acceptor
10. rxn00392 | ATP:riboflavin 5'-phosphotransferase | ATP + Riboflavin <=> ADP + FMN + H+ | EC 2.7.1.26; dG'0 4.9 +/- 0.8 kcal/mol (eQuilibrator)
11. rxn03974 | FMNH2:NAD+ oxidoreductase | NAD + FMNH2 <=> NADH + FMN + H+ | EC 1.5.1.-, 1.5.1.29, 1.5.1.39, 1.5.1.41, 1.5.1.42
12. rxn03975 | FMNH2:NADP+ oxidoreductase | NADP + FMNH2 <=> NADPH + FMN + H+ | EC 1.5.1.-, 1.5.1.29, 1.5.1.38, 1.5.1.39
13. rxn01629 | (S)-4-Amino-5-oxopentanoate 4,5-aminomutase | 5-Aminolevulinate <=> L-Glutamate1-semialdehyde | EC 5.4.3.8; dG'0 1.6 +/- 0.2 kcal/mol (eQuilibrator)
14. rxn19846 | glutamyl-tRNA reductase | NADP + L-Glutamate1-semialdehyde + GLT-tRNAs <=> NADPH + 2 H+ + Charged-GLT-tRNAs | EC 1.2.1.70
15. rxn04047 | R05809 | S-Adenosyl-homocysteine + H+ + Cobalt-precorrin 4 => S-Adenosyl-L-methionine + Cobalt-precorrin 3 | EC 2.1.1.131
16. rxn04048 | cobalt-precorrin-4 methyltransferase | S-Adenosyl-L-methionine + H+ + Cobalt-precorrin 4 <=> S-Adenosyl-homocysteine + Cobalt-precorrin 5 | EC 2.1.1.133
17. rxn07586 | cobalt-precorrin 5A acylhydrolase | H2O + Cobalt-precorrin 5 <=> Acetaldehyde + Cobalt-precorrin 5B | EC 3.7.1.12
18. rxn07587 | S-adenosyl-L-methionine:cobalt-precorrin-5B (C1)-methyltransferase | S-Adenosyl-L-methionine + Cobalt-precorrin 5B <=> S-Adenosyl-homocysteine + 2 H+ + Cobalt-precorrin 6 | EC 2.1.1.195
19. rxn04050 | R05812 | NADPH + 2 H+ + Cobalt-precorrin 6 <=> NADP + Cobalt-precorrin 6B | EC 1.3.1.54
20. rxn39859 | S-adenosyl-L-methionine:cobalt-precorrin-6B C15-methyltransferase (C12-decarboxylating) | S-Adenosyl-L-methionine + Cobalt-precorrin 6B <=> CO2 + S-Adenosyl-homocysteine + H+ + Cobalt-precorrin 7 | EC 2.1.1.196
21. rxn07588 | R07774 | S-Adenosyl-homocysteine + H+ + Cobalt-precorrin 7 => S-Adenosyl-L-methionine + Cobalt-precorrin 6B | EC 2.1.1.-, 2.1.1.132
22. rxn04386 | ATP:L-threonine O-phosphotransferase | ATP + L-Threonine <=> ADP + H+ + L-Threonine phosphate | EC 2.7.1.-, 2.7.1.177; dG'0 1.1 +/- 0.7 kcal/mol (eQuilibrator)
23. rxn04385 | L-threonine-O-3-phosphate carboxy-lyase | H+ + L-Threonine phosphate => CO2 + (R)-1-Aminopropan-2-yl phosphate | EC 4.1.1.81; dG'0 -3.1 +/- 1.1 kcal/mol (Group contribution)
24. rxn04384 | adenosylcobyric acid:(R)-1-aminopropan-2-yl phosphate ligase | ATP + (R)-1-Aminopropan-2-yl phosphate + Adenosylcobyric acid <=> ADP + Phosphate + H+ + Adenosyl cobinamide phosphate | EC 6.3.1.10
25. rxn03537 | R05222 | GTP + H+ + Adenosyl cobinamide phosphate <=> PPi + Adenosylcobinamide-GDP | EC 2.7.7.62
26. rxn19319 | CobS | alpha-Ribazole 5'-phosphate + Adenosylcobinamide-GDP <=> 2 H+ + GMP + adenosylcobalamin 5'-phosphate | EC 2.7.8.26
27. rxn25133 | adenosylcobalamin/alpha-ribazole phosphatase | H2O + adenosylcobalamin 5'-phosphate <=> Phosphate + Calomide | EC 3.1.3.73
28. rxn19711 | FMNH2:NAD(P)+ oxidoreductase | FMNH2 + NAD-P-OR-NOP <=> FMN + H+ + NADH-P-OR-NOP | EC 1.5.1.39
29. rxn25134 | BluB | NADH + O2 + H+ + FMNH2 <=> NAD + D-Erythrose4-phosphate + Dimethylbenzimidazole + UNKNOWN | EC 1.14.99.40
30. rxn02897 | Nicotinate-nucleotide:dimethylbenzimidazole phospho-D-ribosyltransferase | Nicotinate ribonucleotide + Dimethylbenzimidazole <=> H+ + Niacin + alpha-Ribazole 5'-phosphate | EC 2.4.2.21
31. rxn39512 | cobalt-precorrin-4 methyltransferase | S-Adenosyl-L-methionine + H+ + Cobalt-precorrin 4 <=> S-Adenosyl-homocysteine + Cobalt-precorrin 5A | EC 2.1.1.271
32. rxn39858 | cobalt-precorrin 5A acylhydrolase | H2O + Cobalt-precorrin 5A <=> Acetaldehyde + Cobalt-precorrin 5B | EC 3.7.1.12
33. rxn41287 | unnamed reaction | O2 + FMNH2 => H+ + D-Erythrose4-phosphate + Dimethylbenzimidazole + dialurate | EC 1.13.11.79
34. rxn41859 | unnamed reaction | 2 H+ => Co2+ + Sirohydrochlorin | EC 4.99.1.3
35. rxn03535 | ATP:cob(I)yrinic acid-a,c-diamide Cobeta-adenosyltransferase | ATP + 2 H+ + Cob(I)yrinate diamide <=> Triphosphate + Adenosyl cobyrinate diamide | EC 2.5.1.17
36. rxn03540 | R05225 | 4 H2O + 4 ATP + 4 L-Glutamine + Adenosyl cobyrinate diamide => 4 ADP + 4 Phosphate + 4 L-Glutamate + 6 H+ + Adenosylcobyric acid | EC 6.3.5.10
37. rxn19824 | glutamic acid translase | ATP + L-Glutamate + GLT-tRNAs <=> PPi + AMP + H+ + Charged-GLT-tRNAs | EC 6.1.1.17
38. rxn06979 | cobyrinate:L-glutamine amido-ligase (ADP-forming) | 2 H2O + 2 ATP + 2 L-Glutamine + Cobyrinate <=> 2 ADP + 2 Phosphate + 2 L-Glutamate + 2 H+ + Cob(II)yrinate diamide | EC 6.3.5.11
39. rxn11650 | cob(II)yrinic acid-a,c-diamide:FMN oxidoreductase | FMNH2 + 2 Cob(II)yrinate diamide => FMN + 3 H+ + 2 Cob(I)yrinate diamide | EC 1.16.8.1; dG'0 -20.2 +/- 2.1 kcal/mol (dGPredictor)
40. rxn25131 | CbiT | S-Adenosyl-L-methionine + Cobalt-precorrin 7 => CO2 + S-Adenosyl-homocysteine + H+ + cobalt-precorrin-8x | EC 2.1.1.196
41. rxn25132 | RXN-8768.c | 2 H+ + cobalt-precorrin-8x <=> Cobyrinate | EC 5.4.99.60
42. rxn39513 | cobalt-precorrin-6B:NAD+ oxidoreductase | NADH + 2 H+ + Cobalt-precorrin 6 <=> NAD + Cobalt-precorrin 6B | EC 1.3.1.106
43. rxn43649 | unnamed reaction | Reduced-Flavoproteins + 2 cob(II)yrinate a,c-diamide-[corrinoid adenosyltranferase] <=> 3 H+ + Oxidized-Flavoproteins + 2 cob(I)yrinate a,c-diamide-[corrinoid adenosyltranferase]
44. rxn45451 | unnamed reaction | 2 ATP + 6 H+ + 2 cob(I)yrinate a,c-diamide-[corrinoid adenosyltranferase] <=> 2 Triphosphate + 2 Adenosyl cobyrinate diamide + 2 RH
45. rxn45538 | unnamed reaction | Cob(II)yrinate diamide + RH <=> cob(II)yrinate a,c-diamide-[corrinoid adenosyltranferase]
46. rxn46637 | unnamed reaction | S-Adenosyl-L-methionine + Cobalt-precorrin 7 <=> S-Adenosyl-homocysteine + H+ + cobalt-precorrin-8x | EC 2.1.1.289
47. rxn47732 | unnamed reaction | ATP + L-Glutamate + GLT-tRNAs <=> PPi + AMP | EC 6.1.1.17
48. rxn47856 | unnamed reaction | NADP + L-Glutamate1-semialdehyde + GLT-tRNAs <=> NADPH + H+ | EC 1.2.1.70

Classes: Adenosylcobalamin de novo Biosynthesis; Adenosylcobamide Biosynthesis; Cobamide de novo Biosynthesis; Cobamide Biosynthesis; Vitamin Biosynthesis; Cofactor, Prosthetic Group, Electron Carrier, and Vitamin Biosynthesis

Contains: 5,6-dimethylbenzimidazole biosynthesis I (aerobic); adenosylcobalamin biosynthesis from adenosylcobinamide-GDP I; adenosylcobinamide-GDP biosynthesis from cobyrinate a,c-diamide; aminopropanol phosphate biosynthesis I; cob(II)yrinate a,c-diamide biosynthesis I (early cobalt insertion); tetrapyrrole biosynthesis I (from glutamate)